A drug

Properties
Formula: C6452H9994N1718O2014S44
Exact mass: 145174.0137
Mol weight: 145263.63
Type: Peptide Monoclonal antibody
Sequence: (Heavy chain) EVQLVESGGG LVQPGGSLRL SCAASGFTFS NYGMSWVRQA PGKGLEWVAS ISSGGGSTYY PDNVKGRFTI SRDDAKNSLY LQMNSLRAED TAVYYCARGG AGIDYWGQGT LVTVSSASTK GPSVFPLAPS SKSTSGGTAA LGCLVKDYFP EPVTVSWNSG ALTSGVHTFP AVLQSSGLYS LSSVVTVPSS SLGTQTYICN VNHKPSNTKV DKRVEPKSCD KTHTCPPCPA PELLGGPSVF LFPPKPKDTL MISRTPEVTC VVVDVSHEDP EVKFNWYVDG VEVHNAKTKP REEQYNSTYR VVSVLTVLHQ DWLNGKEYKC KVSNKALPAP IEKTISKAKG QPREPQVYTL PPSREEMTKN QVSLTCLVKG FYPSDIAVEW ESNGQPENNY KTTPPVLDSD GSFFLYSKLT VDKSRWQQGN VFSCSVMHEA LHNHYTQKSL SLSPGK (Light chain) DIQMTQSPSS LSASVGDRVT ITCKSIQTLL YSSNQKNYLA WFQQKPGKAP KLLIYWASIR KSGVPSRFSG SGSGTDFTLT ISSLQPEDLA TYYCQQYYSY PLTFGGGTKL EIKRTVAAPS VFIFPPSDEQ LKSGTASVVC LLNNFYPREA KVQWKVDNAL QSGNSQESVT EQDSKDSTYS LSSTLTLSKA DYEKHKVYAC EVTHQGLSSP VTKSFNRGEC (Disulfide bridge: H22-H96, H143-H199, H219-L220, H225-H'225, H228-H'228, H260-H320, H366-H424, H'22-H'96, H'143-H'199, H'219-L'220, H'260-H'320, H'366-H'424, L23-L94, L140-L'200, L'23-L'94, L'140-L'200)

Efficacy
Antiparkinsonian, Anti-synuclein alpha antibody

Targets
SNCA

Pathways of the targets
Parkinson disease (hsa05012)

This drug is Prasinezumab (USAN/INN).
KEGG drug D11420

Classification
Target-based classification of drugs > Not elsewhere classified > Cellular process > Membrane trafficking > SNCA

Comment
Treatment of Parkinson's disease

Cross-references
CAS: 1960462-19-4
PubChem: 384585397
